MNXR187237: drimenol monooxygenase

Reaction: (5S,9S,10S)-drim-7-en-11-ol (MNXM5139) + Reduced flavin (MNXM728242) + O2 (MNXM735438) = Flavin (MNXM729101) + drimendiol (MNXM818656) + H2O (WATER)
Not balanced or not checked.
EC numbers: 1.14.14.72 (drimenol monooxygenase)

The same reaction in each source database:
- ModelSEED rxn47051: O2 + Drimenol + Reduced flavin = H2O + H+ + Flavin + drimendiol
